Caption: Alterations in the gut microbiome associated with feeding, development and infection could modulate the following immune response pathways in ticks: A. Toll pathway. Microbiota-induced activation of Spatzle, enabling Spatzle-Toll interaction and initiation of the signaling cascade resulting in the production of antimicrobial peptides (AMPs). B. Immunodeficiency (IMD) pathway. Sensing of Gram-negative peptidoglycan (Peptidoglycan) by the peptidoglycan recognition protein (PGRP-LC) to activate the signaling cascade leading to AMP production. C. Janus kinase/Signal transducer and activator of transcription JAK-STAT pathway. Microbiota and pathogen-induced activation of Dual oxidase (DUOX) results in the reactive oxygen species (ROS) production to control bacteria. ROS-mediated collateral damage to the gut epithelial cells initiates the release of cytokine-like molecule Unpaired 3 Upd that engages with its receptor, DOME, a signal transducing transmembrane protein receptor, to activate the JAK-STAT signaling pathway. STAT transcriptionally regulates pathways leading to immune responses, epithelial regeneration and repair, and peritrophic membrane integrity. AMPs and immune responses generated by Toll, IMD and JAK-STAT pathways influence pathogen survival, and also facilitate bacterial homeostasis (Based on citations , , and ).
Paper: Tick microbiome: the force within. Sukanya Narasimhan, et al. Trends Parasitol. ;31(7):315-323. PMC4492851, F2
Pathway figure: Tick microbiome: the force within
